Graphical summary. SIRT6’s conserved role as a regulator of tryptophan metabolism
Histone deacetylase SIRT6 regulates tryptophan catabolism and prevents metabolite imbalance associated with neurodegeneration. Shai Kaluski-Kopatch, et al. Nat Commun. 2026;17(NA). PMC12789597, F7

SIRT6 regulates tryptophan metabolism, from its uptake to genes keeping balance between the kynurenine and serotonin-melatonin pathways. This conserved SIRT6-regulated pathway ensures balanced tryptophan catabolism, controlled sleep cycles, balanced mood, and avoids accumulation of neuroactive byproducts that may lead to inflammation and cell death. In aging and AD patients’ brains, reduction of SIRT6 leads to missregulation of the kynurenine pathway and accumulation of neuroactive byproducts leading to inflammation, cell death, and neurodegeneration. The depletion of tryptophan by its usage in the kynurenine pathway leads to decrease of serotonin and melatonin production, resulting in sleep disruption and imbalanced mood. Importantly, TDO2 inhibition can rescue the phenotype by redirecting tryptophan to other pathways, avoiding accumulation of neuroactive byproducts. Created in BioRender. Toiber, D. (2025) https://BioRender.com/utc1kfs

Possible Homo sapiens genes, matched automatically to the figure's text: SLC7A5, TDO2, AANAT, KMO, SIRT6
Possible Mus musculus genes, matched automatically to the figure's text: Slc7a5, Ad, Tdo2, Aanat, Kmo, Sirt6
